MNXR109615: R05473

Reaction: 4-chlorophenylacetate (MNXM1801) = 4,4'-dichlorodiphenylmethane (MNXM6857)
Not balanced or not checked.
Compounds:
- 4-chlorophenylacetate (MNXM1801; chebi:16237), C8H6ClO2, charge -1, SMILES O=C([O-])CC1=CC=C(Cl)C=C1
- 4,4'-dichlorodiphenylmethane (MNXM6857; chebi:28763), C13H10Cl2, charge 0, SMILES ClC1=CC=C(CC2=CC=C(Cl)C=C2)C=C1

The same reaction in each source database:
- KEGG R05473: Bis(4'-chlorophenyl)methane <=> 4-Chlorophenylacetate
- ModelSEED rxn03770 (R05473): DDM = 4-Chlorophenylacetate
